MNXR121524: type 1 galactoside alpha-(1,2)-fucosyltransferase

Reaction: GDP (MNXM1103285) + an alpha-L-Fuc-(1->2)-beta-D-Gal-(1->3)-beta-D-GlcNAc derivative (MNXM163303) = GDP-beta-L-fucose (MNXM1364176) + a beta-D-galactosyl-(1->3)-N-acetyl-beta-D-glucosaminyl derivative (MNXM730683)
Not balanced or not checked.
EC numbers: 2.4.1.69 (type 1 galactoside alpha-(1,2)-fucosyltransferase)

The same reaction in each source database:
- MetaCyc RXN-18234: GDP-beta-L-fucose + a type 1 histo-blood group antigen precursor disaccharide => an H type 1 histo-blood group antigen + GDP + H+
- Rhea 50664: a beta-D-galactosyl-(1->3)-N-acetyl-beta-D-glucosaminyl derivative + GDP-beta-L-fucose = an alpha-L-Fuc-(1->2)-beta-D-Gal-(1->3)-beta-D-GlcNAc derivative + GDP + H(+)
- ModelSEED rxn45275: 1,3-beta-D-Galactosyl-N-acetyl-D-glucosaminyl-R + GDP-beta-L-fucose = GDP + Type-1-H-Antigen
